SBML model, repository sybila/biodivine-boolean-models: source.multivalued (part 2 of 2)

- FAS: levels 0-1. This node represents the Fatty Acid Synthesis pathway, regulated mainly by the ACC enzyme [1]. The upregulation of this pathway is important to the cell growth and proliferation after the TCR activation.
- GLUTAMINOLYSIS: levels 0-1. This node represents the rate of the Glutaminolysis metabolic pathway, which is upregulated during T cell activation and proliferation [1], [2].
- PPP: levels 0-1. This node represents the Pentose Phosphate Pathway, important in the generation of reduction power and carbon skeletons for anabolism and T cell growth and proliferation [1].
- KrebsCycle: levels 0-2. This node represents the enzymes of the TCA cycle located at the mitochondrial matrix. It is an important indicator of the energetic status of the cell. It is a multilevel node.
- ETC: levels 0-2. This node represents the enzymes of the Electron Transport Chain located in the internal mitochondrial membrane, which transfer electrons from reducen coenzimes to O2. Several evidences point to the importance of this pathway on T cell activation [2], [3]. At some metabolic situations it generates ROS [4], [5]. It is a multilevel node. The ROS production occurs at level 2.
- ATPSyn: levels 0-1. This node represent the ATP synthase enzyme complex, located at the internal mitochondrial membrane. It is a redox sensitive node [4], [5], [6].
- P38: levels 0-1. This node represents P38, a MAPK important in the activation of T cells.
- ERK: levels 0-1. This node represents the Extracellular regulated Kinase, a MAPK. It is an important regulator of T cells activation and proliferation [2], [3].
- FOS: levels 0-1. This node represents the subunit FOS, a component of the AP1 transcription factor.
- cJUN: levels 0-1. This node represents the subunit JUN, a component of the AP1 transcription factor.
- JNK: levels 0-1. This node represents the c-Jun N-terminal kinase, a MAPK important in the activation of the AP1 transcription factor.
- HIF1A: levels 0-1. This node represents the hypoxia-inducible factor 1 alpha protein. It is an important mediator of the metabolic shift towards aerobic glycolysis in T cells during activation [2], [3].
- cMYC: levels 0-1. This node represents the transcription factor MYC. It is an important regulator of the metabolic shift required for T cells activation and proliferation.
- FOXO: levels 0-1. This node represents the Forkhead transcription factor 1, which is important in the homeostatic survival of naive T cells [2], [3].
- AP1: levels 0-1. This node represents the transcription factor AP1. It is composed of the subunits FOS and JUN. It is an important transcriptional regulator of T cell fate upon stimulation. In combination with AP1 it promotes activation, but alone it promotes anergy [3], [4].
- NFkB: levels 0-1. This node represents the transcription factor NFkB. It is a combination of multiple heterodimers of p50, p65 and c-Rel. It is an important factor for the T cell activation upon stimulation or antigen encounter [2], [3], [4].
- NFAT: levels 0-1. This node represents the Nuclear Factor of Activated T cells. It is an important transcriptional regulator of T cell fate upon stimulation [2], [3]. In combination with AP1 it promotes activation, but alone it promotes anergy [4].
- IL2: levels 0-1. This node represents the cytokine Interleukin-2. It is a marker of T cell activator, and also a mediator of T cells growth and proliferation.
- CD69: levels 0-1. This node represents the early activation marker of T cells CD69. It is a type II C-type lectin involved in lymphocyte migration and cytokine secretion.
- QUIESCENCE: levels 0-1. This node represents the phenotype of resting naive T cells. It is defined as an unique configuration of metabolic and signaling pathways; which results in a basal oxidative metabolism supported mainly by the mitochondria
- ACTIVATION: levels 0-1. This node represents the phenotype of activated T cells. It is defined as an unique configuration of metabolic and signaling pathways; which results in Warburg metabolism of proliferative cells supported mainly by the cytosol.
- ANERGY: levels 0-1. This node represents the phenotype of anergic T cells. It is defined as an unique configuration of metabolic and signaling pathway activities; which results in an incomplete activation and no response.
- METABOLIC_ANERGY: levels 0-1. This node represents the phenotype of metabolically anergic T cells. It is defined as an unique configuration of metabolic and signaling pathways; which results in a cell not ready for proliferation upon stimulation.

Logical rules
- LCK: level 1 if TCR = 1 and CD28 = 0 and SHP2 = 0 or TCR = 1 and CD28 = 1; otherwise 0
   inputs: TCR (activates), CD28 (activates), SHP2 (inhibits)
- FYN: level 1 if TCR = 1; otherwise 0
   inputs: TCR (activates)
- ZAP70: level 1 if CD28 = 1 and LCK = 0 and FYN = 1 and SHP2 = 0 and cROS <= 1 or CD28 = 1 and LCK = 1 and FYN = 0 and SHP2 = 0 and cROS <= 1 or CD28 = 1 and LCK = 1 and FYN = 1 and cROS <= 1; otherwise 0
   inputs: CD28 (activates), LCK (activates), FYN (activates), SHP2 (inhibits), cROS (inhibits)
- LAT: level 1 if ZAP70 = 1 and cROS <= 1; otherwise 0
   inputs: ZAP70 (activates), cROS (inhibits)
- SLP76: level 1 if ZAP70 = 1 and LAT = 1; otherwise 0
   inputs: ZAP70 (activates), LAT (activates)
- ITK: level 1 if LCK = 0 and ZAP70 = 0 and LAT = 0 and SLP76 = 1 and VAV1 = 0 and PI3K = 1 or LCK = 0 and ZAP70 = 0 and LAT = 0 and SLP76 = 1 and VAV1 = 1 or LCK = 0 and ZAP70 = 0 and LAT = 1 and SLP76 = 1 or LCK = 0 and ZAP70 = 1 and SLP76 = 1 or LCK = 1 and SLP76 = 1; otherwise 0
   inputs: LCK (activates), ZAP70 (activates), LAT (activates), SLP76 (activates), VAV1 (activates), PI3K (activates)
- VAV1: level 1 if SLP76 = 1 and ITK = 1; otherwise 0
   inputs: SLP76 (activates), ITK (activates)
- RASGRP: level 1 if DAG = 1 and PKCTH = 1; otherwise 0
   inputs: DAG (activates), PKCTH (activates)
- SOS: level 1 if GRB2 = 1 and RAS = 1; otherwise 0
   inputs: GRB2 (activates), RAS (activates)
- GRB2: level 1 if LAT = 1; otherwise 0
   inputs: LAT (activates)
- PLCg: level 1 if LAT = 1 and SLP76 = 1 and ITK = 1; otherwise 0
   inputs: LAT (activates), SLP76 (activates), ITK (activates)
- PI3K: level 1 if CD28 = 0 and SLP76 = 1 and CBLB = 0 or CD28 = 1 and SLP76 = 0 and CBLB = 0 or CD28 = 1 and SLP76 = 1; otherwise 0
   inputs: CD28 (activates), SLP76 (activates), CBLB (inhibits)
- PIP3: level 1 if PI3K = 1 and PTEN = 0; otherwise 0
   inputs: PI3K (activates), PTEN (inhibits)
- PDK: level 1 if PIP3 = 0 and PKCTH = 1 or PIP3 = 1; otherwise 0
   inputs: PIP3 (activates), PKCTH (activates)
- DAG: level 1 if PLCg = 1; otherwise 0
   inputs: PLCg (activates)
- PKCTH: level 1 if LCK = 1 and PDK = 1 and DAG = 1; otherwise 0
   inputs: LCK (activates), PDK (activates), DAG (activates)
- RAC1: level 1 if VAV1 = 0 and TRPM2 = 1 or VAV1 = 1; otherwise 0
   inputs: VAV1 (activates), TRPM2 (activates)
- AKT: level 1 if PIP3 = 1 and PDK = 1 and TORC2 = 1; otherwise 0
   inputs: PIP3 (activates), PDK (activates), TORC2 (activates)
- NOX2: level 1 if PKCTH = 1 and RAC1 = 1 and cNADPH_NADP >= 1 and P38 = 1 and ERK = 1; otherwise 0
   inputs: PKCTH (activates), RAC1 (activates), cNADPH_NADP (activates), P38 (activates), ERK (activates)
- DUOX1: level 1 if PKCTH = 1 and cCa >= 1; otherwise 0
   inputs: PKCTH (activates), cCa (activates)
- SHP2: level 1 if LCK = 0 and cROS = 0; otherwise 0
   inputs: LCK (inhibits), cROS (inhibits)
- PTEN: level 1 if LCK = 0 and AKT = 0 and cROS = 0; otherwise 0
   inputs: LCK (inhibits), AKT (inhibits), cROS (inhibits)
- CBLB: level 1 if LCK = 0; otherwise 0
   inputs: LCK (inhibits)
- RAS: level 1 if RASGRP = 0 and SOS = 1 or RASGRP = 1; otherwise 0
   inputs: RASGRP (activates), SOS (activates)
- TRPM2: level 1 if cROS = 2; otherwise 0
   inputs: cROS (activates)
- PMCA: level 1 if STIM = 0; otherwise 0
   inputs: STIM (inhibits)
- ORAI1: level 1 if STIM = 1 and cROS <= 1; otherwise 0
   inputs: STIM (activates), cROS (inhibits)
- IP3: level 1 if PLCg = 1; otherwise 0
   inputs: PLCg (activates)
- IP3R: level 1 if IP3 = 0 and cROS = 2 or IP3 = 1; otherwise 0
   inputs: IP3 (activates), cROS (activates)
- STIM: level 1 if IP3R = 0 and cROS = 2 or IP3R = 1; otherwise 0
   inputs: IP3R (activates), cROS (activates)
- CALM: level 1 if cCa = 2; otherwise 0
   inputs: cCa (activates)
- CALN: level 1 if CALM = 1; otherwise 0
   inputs: CALM (activates)
- RAF: level 1 if RAS = 1; otherwise 0
   inputs: RAS (activates)
- MEK: level 1 if RAF = 1; otherwise 0
   inputs: RAF (activates)
- MAP3K11: level 1 if HPK1 = 1; otherwise 0
   inputs: HPK1 (activates)
- MAP2K4: level 1 if MAP3K11 = 0 and ASK1 = 1 or MAP3K11 = 1; otherwise 0
   inputs: MAP3K11 (activates), MAP3K5 (activates)
- MKK3: level 1 if ASK1 = 1; otherwise 0
   inputs: MAP3K5 (activates)
- MAP3K5: level 1 if cTRX = 0; otherwise 0
   inputs: cTRX (inhibits)
- HPK1: level 1 if LAT = 1; otherwise 0
   inputs: LAT (activates)
- HV1: level 1 if cROS = 2; otherwise 0
   inputs: cROS (activates)
- mCa: level 1 if cCa = 1; level 2 if cCa = 2; otherwise 0
   inputs: cCa (activates)
- mROS: level 1 if mGPX <= 1 and mGR <= 1 and mTR <= 1 and mPRX = 1 and cROS <= 1 and ETC = 2 or mGPX <= 1 and mGR <= 1 and mTR = 2 and mPRX = 1 and cROS <= 1 or mGPX <= 1 and mGR = 2 and mPRX = 1 and cROS <= 1 or mGPX = 2 and mGR <= 1 and mTR <= 1 and mPRX = 0 and cROS <= 1 and ETC = 2 or mGPX = 2 and mGR <= 1 and mTR = 2 and mPRX = 0 and cROS <= 1 or mGPX = 2 and mGR = 2 and mPRX = 0 and cROS <= 1; level 2 if mGPX <= 1 and mGR <= 1 and mTR <= 1 and mPRX = 0 and cROS <= 1 and ETC = 2 or mGPX <= 1 and mGR <= 1 and mTR <= 1 and mPRX = 0 and cROS = 2 or mGPX <= 1 and mGR <= 1 and mTR <= 1 and mPRX = 1 and cROS = 2 or mGPX <= 1 and mGR <= 1 and mTR = 2 and mPRX = 0 or mGPX <= 1 and mGR <= 1 and mTR = 2 and mPRX = 1 and cROS = 2 or mGPX <= 1 and mGR = 2 and mPRX = 0 or mGPX <= 1 and mGR = 2 and mPRX = 1 and cROS = 2 or mGPX = 2 and mGR <= 1 and mTR <= 1 and mPRX = 0 and cROS = 2 or mGPX = 2 and mGR <= 1 and mTR <= 1 and mPRX = 1 and cROS = 2 or mGPX = 2 and mGR <= 1 and mTR = 2 and mPRX = 0 and cROS = 2 or mGPX = 2 and mGR <= 1 and mTR = 2 and mPRX = 1 and cROS = 2 or mGPX = 2 and mGR = 2 and mPRX = 0 and cROS = 2 or mGPX = 2 and mGR = 2 and mPRX = 1 and cROS = 2; otherwise 0
   inputs: mGPX (inhibits), mGR (activates), mTR (activates), mPRX (inhibits), cROS (activates), ETC (activates)
- mQH2_Q: level 1 if mdH <= 1 and ETC >= 1; level 2 if mdH = 2 and ETC >= 1; otherwise 0
   inputs: mdH (activates), ETC (activates)
- mNADH_NAD: level 1 if mPDH = 0 and FAO = 0 and KrebsCycle >= 1 and ETC >= 1 or mPDH = 0 and FAO = 1 and ETC >= 1 or mPDH = 1 and ETC >= 1; level 2 if mPDH = 0 and FAO = 0 and KrebsCycle >= 1 and ETC = 0 or mPDH = 0 and FAO = 1 and ETC = 0 or mPDH = 1 and ETC = 0; otherwise 0
   inputs: mPDH (activates), FAO (activates), KrebsCycle (activates), ETC (inhibits)
- mGSH_GSSG: level 1 if mGPX >= 1 and mGR >= 1; level 2 if mGPX = 0 and mGR >= 1; otherwise 0
   inputs: mGPX (inhibits), mGR (activates)
- mdH: level 1 if ETC = 0 and ATPSyn = 0 or ETC >= 1 and ATPSyn = 1; level 2 if ETC >= 1 and ATPSyn = 0; otherwise 0
   inputs: ETC (activates), ATPSyn (inhibits)
- mNADPH_NADP: level 1 if mNNT = 0 and mIDH2 = 1 or mNNT = 1 and mIDH2 = 0; level 2 if mNNT = 1 and mIDH2 = 1 or mNNT = 2; otherwise 0
   inputs: mNNT (activates), mIDH2 (activates)
- mNNT: level 1 if mNADH_NAD = 1 and mdH = 1; level 2 if mNADH_NAD = 1 and mdH = 2 or mNADH_NAD = 2 and mdH >= 1; otherwise 0
   inputs: mNADH_NAD (activates), mdH (activates)
- mIDH2: level 1 if KrebsCycle = 2; otherwise 0
   inputs: KrebsCycle (activates)
- mGPX: level 1 if mROS <= 1 and mGSH_GSSG = 1; level 2 if mROS <= 1 and mGSH_GSSG = 2; otherwise 0
   inputs: mROS (inhibits), mGSH_GSSG (activates)
- mGR: level 1 if mGSH_GSSG <= 1 and mNADPH_NADP >= 1; level 2 if mGSH_GSSG = 2 and mNADPH_NADP >= 1; otherwise 0
   inputs: mGSH_GSSG (activates), mNADPH_NADP (activates)
- mPDHP: level 1 if mCa = 2 and mNADH_NAD <= 1; otherwise 0
   inputs: mCa (activates), mNADH_NAD (inhibits)
- mTR: level 1 if mNADPH_NADP = 1 or mNADPH_NADP = 2 and mTRX <= 1; level 2 if mNADPH_NADP = 2 and mTRX = 2; otherwise 0
   inputs: mNADPH_NADP (activates), mTRX (activates)
- mTRX: level 1 if mROS = 1 and mTR >= 1; level 2 if mROS = 0 and mTR >= 1; otherwise 0
   inputs: mROS (inhibits), mTR (activates)
- mPRX: level 1 if mROS <= 1 and mTRX >= 1 or mROS = 2 and mTRX = 2; otherwise 0
   inputs: mROS (inhibits), mTRX (activates)
- mShuttle: level 1 if mNADPH_NADP = 2 and mIDH2 = 1; otherwise 0
   inputs: mNADPH_NADP (activates), mIDH2 (activates)
- mPDH: level 1 if mNADH_NAD <= 1 and mPDHP = 0 and mPDHK = 0 and PYR = 1 or mNADH_NAD <= 1 and mPDHP = 1 and mPDHK = 0; otherwise 0
   inputs: mNADH_NAD (inhibits), mPDHP (activates), mPDHK (inhibits), PYR (activates)
- mPDHK: level 1 if mNADH_NAD <= 1 and HIF1A = 1; otherwise 0
   inputs: mNADH_NAD (inhibits), HIF1A (activates)
- mATP_ADP: level 1 if ATPSyn = 1; otherwise 0
   inputs: ATPSyn (activates)
- cCa: level 1 if TRPM2 = 0 and PMCA = 0 and ORAI1 = 0 or TRPM2 = 0 and PMCA = 0 and ORAI1 = 1 and IP3R = 0 or TRPM2 = 1 and PMCA = 0 and IP3R = 0; level 2 if TRPM2 = 0 and PMCA = 0 and ORAI1 = 1 and IP3R = 1 or TRPM2 = 1 and PMCA = 0 and IP3R = 1; otherwise 0
   inputs: TRPM2 (activates), PMCA (inhibits), ORAI1 (activates), IP3R (activates)
- cROS: level 1 if NOX2 = 0 and DUOX1 = 0 and mROS <= 1 and cGR <= 1 and cGPX <= 1 and cTR = 2 and cPRX = 1 or NOX2 = 0 and DUOX1 = 0 and mROS <= 1 and cGR <= 1 and cGPX = 2 and cTR = 2 and cPRX = 0 or NOX2 = 0 and DUOX1 = 0 and mROS <= 1 and cGR = 2 and cGPX <= 1 and cPRX = 1 or NOX2 = 0 and DUOX1 = 0 and mROS <= 1 and cGR = 2 and cGPX = 2 and cPRX = 0 or NOX2 = 0 and DUOX1 = 1 and mROS <= 1 and cGPX <= 1 and cPRX = 1 or NOX2 = 0 and DUOX1 = 1 and mROS <= 1 and cGPX = 2 and cPRX = 0 or NOX2 = 1 and mROS <= 1 and cGPX <= 1 and cPRX = 1 or NOX2 = 1 and mROS <= 1 and cGPX = 2 and cPRX = 0; level 2 if NOX2 = 0 and DUOX1 = 0 and mROS <= 1 and cGR <= 1 and cGPX <= 1 and cTR = 2 and cPRX = 0 or NOX2 = 0 and DUOX1 = 0 and mROS <= 1 and cGR = 2 and cGPX <= 1 and cPRX = 0 or NOX2 = 0 and DUOX1 = 0 and mROS = 2 or NOX2 = 0 and DUOX1 = 1 and mROS <= 1 and cGPX <= 1 and cPRX = 0 or NOX2 = 0 and DUOX1 = 1 and mROS = 2 or NOX2 = 1 and mROS <= 1 and cGPX <= 1 and cPRX = 0 or NOX2 = 1 and mROS = 2; otherwise 0
   inputs: NOX2 (activates), DUOX1 (activates), mROS (activates), cGR (activates), cGPX (inhibits), cTR (activates), cPRX (inhibits)
- cNADPH_NADP: level 1 if mShuttle = 0 and GLUTAMINOLYSIS = 0 and PPP = 1 or mShuttle = 0 and GLUTAMINOLYSIS = 1 and PPP = 0 or mShuttle = 1 and GLUTAMINOLYSIS = 0 and PPP = 0; level 2 if mShuttle = 0 and GLUTAMINOLYSIS = 1 and PPP = 1 or mShuttle = 1 and GLUTAMINOLYSIS = 0 and PPP = 1 or mShuttle = 1 and GLUTAMINOLYSIS = 1; otherwise 0
   inputs: mShuttle (activates), GLUTAMINOLYSIS (activates), PPP (activates)
- cGSH_GSSG: level 1 if cGR >= 1 and cGPX >= 1; level 2 if cGR >= 1 and cGPX = 0; otherwise 0
   inputs: cGR (activates), cGPX (inhibits)
- cATP_ADP: level 1 if GLYCOLYSIS = 1; otherwise 0
   inputs: GLYCOLYSIS (activates)
- AMP_ATP: level 1 if cATP_ADP = 0 and GLYCOLYSIS = 0; otherwise 0
   inputs: cATP_ADP (inhibits), GLYCOLYSIS (inhibits)
- cTRX: level 1 if cROS = 0 and cTR = 0 or cROS = 1 and cTR >= 1; level 2 if cROS = 0 and cTR >= 1; otherwise 0
   inputs: cROS (inhibits), cTR (activates)
- cGR: level 1 if cNADPH_NADP >= 1 and cGSH_GSSG <= 1; level 2 if cNADPH_NADP >= 1 and cGSH_GSSG = 2; otherwise 0
   inputs: cNADPH_NADP (activates), cGSH_GSSG (activates)
- cGPX: level 1 if cROS <= 1 and cGSH_GSSG = 1; level 2 if cROS <= 1 and cGSH_GSSG = 2; otherwise 0
   inputs: cROS (inhibits), cGSH_GSSG (activates)
- cTR: level 1 if cNADPH_NADP = 1 or cNADPH_NADP = 2 and cTRX <= 1; level 2 if cNADPH_NADP = 2 and cTRX = 2; otherwise 0
   inputs: cNADPH_NADP (activates), cTRX (activates)
- cPRX: level 1 if LCK = 0 and cTRX >= 1 or LCK = 1 and cROS <= 1 and cTRX >= 1; otherwise 0
   inputs: LCK (inhibits), cROS (inhibits), cTRX (activates)
- TORC1: level 1 if PDK = 0 and AKT = 1 and AMPK = 0 or PDK = 1 and AMPK = 0; otherwise 0
   inputs: PDK (activates), AKT (activates), AMPK (inhibits)
- TORC2: level 1 if PIP3 = 1; otherwise 0
   inputs: PIP3 (activates)
- SGK: level 1 if PDK = 1 and TORC2 = 1; otherwise 0
   inputs: PDK (activates), TORC2 (activates)
- LKB: level 1 if LCK = 1; otherwise 0
   inputs: LCK (activates)
- AMPK: level 1 if cATP_ADP = 0 and AMP_ATP = 0 and LKB = 0 and CAMK2 = 1 or cATP_ADP = 0 and AMP_ATP = 0 and LKB = 1 or cATP_ADP = 0 and AMP_ATP = 1; otherwise 0
   inputs: cATP_ADP (inhibits), AMP_ATP (activates), LKB (activates), CAMK2 (activates)
- CAMK2: level 1 if CALM = 1; otherwise 0
   inputs: CALM (activates)
- PHD: level 1 if cROS <= 1 and KrebsCycle <= 1; otherwise 0
   inputs: cROS (inhibits), KrebsCycle (inhibits)
- IKK: level 1 if PKCTH = 0 and MAP3K11 = 0 and CAMK2 = 1 or PKCTH = 0 and MAP3K11 = 1 or PKCTH = 1; otherwise 0
   inputs: PKCTH (activates), MAP3K11 (activates), CAMK2 (activates)
- IkB: level 1 if IKK = 0; otherwise 0
   inputs: IKK (inhibits)
- PKCA: level 1 if cCa = 2; otherwise 0
   inputs: cCa (activates)
- CPT1: level 1 if FAS = 0; otherwise 0
   inputs: FAS (inhibits)
- PYR: level 1 if mPDH = 0 and GLYCOLYSIS = 1; otherwise 0
   inputs: mPDH (inhibits), GLYCOLYSIS (activates)
- AcetylCoA: level 1 if mPDH = 0 and FAO = 1 and FAS = 0 or mPDH = 1 and FAS = 0; otherwise 0
   inputs: mPDH (activates), FAO (activates), FAS (inhibits)
- GLUT1: level 1 if HIF1A = 0 and cMYC = 1 or HIF1A = 1; otherwise 0
   inputs: HIF1A (activates), cMYC (activates)
- GLYCOLYSIS: level 1 if HIF1A = 0 and cMYC = 1 or HIF1A = 1; otherwise 0
   inputs: HIF1A (activates), cMYC (activates)
- FAO: level 1 if CPT1 = 1; otherwise 0
   inputs: CPT1 (activates)
- FAS: level 1 if TORC1 = 1 and AMPK = 0; otherwise 0
   inputs: TORC1 (activates), AMPK (inhibits)
- GLUTAMINOLYSIS: level 1 if cMYC = 1; otherwise 0
   inputs: cMYC (activates)
- PPP: level 1 if cMYC = 1; otherwise 0
   inputs: cMYC (activates)
- KrebsCycle: level 1 if mCa <= 1 and mNADH_NAD <= 1 and AcetylCoA = 0 and GLUTAMINOLYSIS = 1 or mCa <= 1 and mNADH_NAD <= 1 and AcetylCoA = 1; level 2 if mCa = 2 and mNADH_NAD <= 1 and AcetylCoA = 0 and GLUTAMINOLYSIS = 1 or mCa = 2 and mNADH_NAD <= 1 and AcetylCoA = 1; otherwise 0
   inputs: mCa (activates), mNADH_NAD (inhibits), AcetylCoA (activates), GLUTAMINOLYSIS (activates)
- ETC: level 1 if mQH2_Q <= 1 or mQH2_Q = 2 and mNADH_NAD = 0; level 2 if mQH2_Q = 2 and mNADH_NAD >= 1; otherwise 0
   inputs: mQH2_Q (activates), mNADH_NAD (activates)
- ATPSyn: level 1 if mCa <= 1 and mROS <= 1 and mdH >= 1; otherwise 0
   inputs: mCa (inhibits), mROS (inhibits), mdH (activates)
- P38: level 1 if ZAP70 = 0 and MKK3 = 1 or ZAP70 = 1; otherwise 0
   inputs: ZAP70 (activates), MKK3 (activates)
- ERK: level 1 if MEK = 1; otherwise 0
   inputs: MEK (activates)
- FOS: level 1 if P38 = 0 and ERK = 1 or P38 = 1; otherwise 0
   inputs: P38 (activates), ERK (activates)
- cJUN: level 1 if cTRX >= 1 and JNK = 1; otherwise 0
   inputs: cTRX (activates), JNK (activates)
- JNK: level 1 if MAP2K4 = 1; otherwise 0
   inputs: MAP2K4 (activates)
- HIF1A: level 1 if TORC1 = 0 and PHD = 0 or TORC1 = 1; otherwise 0
   inputs: TORC1 (activates), PHD (inhibits)
- cMYC: level 1 if TORC1 = 1 and ERK = 1; otherwise 0
   inputs: TORC1 (activates), ERK (activates)
- FOXO: level 1 if AKT = 0 and SGK = 0 and AMPK = 1; otherwise 0
   inputs: AKT (inhibits), SGK (inhibits), AMPK (activates)
- AP1: level 1 if FOS = 1 and cJUN = 1; otherwise 0
   inputs: FOS (activates), cJUN (activates)
- NFkB: level 1 if cROS <= 1 and IkB = 0 and PKCA = 1; otherwise 0
   inputs: cROS (inhibits), IkB (inhibits), PKCA (activates)
- NFAT: level 1 if CALN = 1; otherwise 0
   inputs: CALN (activates)
- IL2: level 1 if AP1 = 1 and NFkB = 1 and NFAT = 1; otherwise 0
   inputs: AP1 (activates), NFkB (activates), NFAT (activates)
- CD69: level 1 if HIF1A = 1 and NFkB = 1; otherwise 0
   inputs: HIF1A (activates), NFkB (activates)
- QUIESCENCE: level 1 if cMYC = 0 and FOXO = 1 and AP1 = 0 and NFkB = 0 and NFAT = 0; otherwise 0
   inputs: cMYC (inhibits), FOXO (activates), AP1 (inhibits), NFkB (inhibits), NFAT (inhibits)
- ACTIVATION: level 1 if GLYCOLYSIS = 1 and FAO = 0 and FAS = 1 and GLUTAMINOLYSIS = 1 and PPP = 1 and ATPSyn = 0 and AP1 = 1 and NFkB = 1 and NFAT = 1; otherwise 0
   inputs: GLYCOLYSIS (activates), FAO (inhibits), FAS (activates), GLUTAMINOLYSIS (activates), PPP (activates), ATPSyn (inhibits), AP1 (activates), NFkB (activates), NFAT (activates)
- ANERGY: level 1 if FOXO = 0 and AP1 = 0 and NFkB = 0 and NFAT = 1; otherwise 0
   inputs: FOXO (inhibits), AP1 (inhibits), NFkB (inhibits), NFAT (activates)
- METABOLIC_ANERGY: level 1 if GLYCOLYSIS = 1 and FAS = 0 and KrebsCycle >= 1 or GLYCOLYSIS = 1 and FAS = 1 and GLUTAMINOLYSIS = 0 and KrebsCycle >= 1; otherwise 0
   inputs: GLYCOLYSIS (activates), FAS (inhibits), GLUTAMINOLYSIS (inhibits), KrebsCycle (activates)